BAM2
Organism: Arabidopsis thaliana
Protein name: Leucine-rich repeat receptor-like serine/threonine-protein kinase BAM2

Ligands in cell-cell communication lists:
CLE11 (CLAVATA3/ESR (CLE)-related protein 11): listed by PlantPhoneDB; from literature
CLE18 (CLAVATA3/ESR (CLE)-related protein 18): listed by PlantPhoneDB; from literature
CLE19 (CLAVATA3/ESR (CLE)-related protein 19): listed by PlantPhoneDB; from literature
CLE22 (CLAVATA3/ESR (CLE)-related protein 22): listed by PlantPhoneDB; from literature
CLE25 (CLAVATA3/ESR (CLE)-related protein 25): listed by PlantPhoneDB; from literature
CLE26 (CLAVATA3/ESR (CLE)-related protein 26): listed by PlantPhoneDB; from literature
CLE40 (CLAVATA3/ESR (CLE)-related protein 40): listed by PlantPhoneDB; from literature
CLE41 (CLAVATA3/ESR (CLE)-related protein 41): listed by PlantPhoneDB; from literature
CLE42 (CLAVATA3/ESR (CLE)-related protein 42): listed by PlantPhoneDB; from literature
CLV3 (Protein CLAVATA 3): listed by PlantPhoneDB; from STRING; from BIOGRID; from literature